Curated chemical-gene interactions, Comparative Toxicogenomics Database
Organism: organism not stated

The compound results in decreased expression of:
- PCNA (PMID 20454814)

The compound results in decreased activity of:
- TP53 (PMID 20454814)

Effects on cell and tissue processes:
- the compound results in decreased protein oxidation, in Tissues (PMID 20454814)

Compound: manganese tetrakis-(N-ethyl-2 pyridyl) porphyrin (MeSH C520506)
